Reduction, NFAT/AP-1 complex formation leads to Suppression, IL-2 and IL-4 production
Key event relationship 1509, AOP-Wiki
Upstream event: Reduction, NFAT/AP-1 complex formation
Downstream event: Suppression, IL-2 and IL-4 production

Taxa (evidence): Homo sapiens (high)
Life stages: All life stages (high)
Sex: Unspecific (high)

Part of:
- Inhibition of Calcineurin Activity Leading to Impaired T-Cell Dependent Antibody Response (AOP 154)

Description:
Localized nuclear factor of activated T cells (NFAT) in the nucleus of T cells forms complexes with activator protein-1 (AP-1) at the Interleukin (IL)-2 promoter region (Schreiber and Crabtree 1992; Jain et al. 1992), which induces transcription of IL-2 (Jain et al. 1993). In addition to IL-2, NFAT localized in the nucleus of T cells also binds to the promoter region of the other classes of cytokines including IL-4 and IL-13.
For IL-2, NFAT proteins are necessary for IL-2 gene expression and interaction of NFAT with AP-1 is required for IL-2 gene transcription. For IL-4, At least five different NFAT sites have been described in the IL-4 promoter with at least three of them being composite sites binding NFAT and AP-1 (Macián et al. 2001).
Lowered nuclear localization of NFAT by calcineurin inhibitor (CNI) results in decreased formation of NFAT/AP-1 complex at the promoter region of IL-2 genes in the nucleus of T cells thereby reducing the transcription of IL-2 (Dumont et al. 1998). Production in T cells of IL-4 and other classes of cytokines is also suppressed in the same manner as IL-2 (Dumont et al. 1998).

Biological plausibility:
T-5224, a selective c-Fos/AP-1 inhibitor, inhibits the DNA-binding activity of AP-1 in primary murine T cells. T-5224 also inhibits CD25 (one of IL-2 receptors) up-regulation, IL-2 production, and c-Fos DNA-binding activity in mice (Yoshida et al. 2015).
Dexamethasone represses the IL-2 mRNA induction. glucocorticoid-induced leucine zipper (GILZ) is one of the most prominent glucocorticoid-induced genes, and inhibited the induction of the NFAT reporter and interferes with the AP-1 component of the NFAT/AP-1 complex. GILZ also inhibits the IL-2 promoter (Mittelstadt et al. 2001).
Ursolic acid suppressed activation of three immunoregulatory transcription factors NF-kB, NFAT and AP-1. Treatment of lymphocytes and CD4+ T cells with ursolic acid inhibited secretion of IL-2 and IL-4 cytokines. Treatment of CD4+ T cells with ursolic acid suppressed mRNA level of IL-2. Treatment of lymphocytes with ursolic acid inhibited the upregulation of CD25 expression on T cells (Checker et al. 2012).
NFATp- and NFAT4-deficient mice indicate decreased production of Th1 cytokine including IL-2 (Ranger et al. 1998).
It is generally accepted that NFAT, translocated to the nucleus after T-cell stimulation, binds with AP-1 to the promoter regions of the cytokine genes to mount transcription, which follows production of these T-cell–derived cytokines. Of these cytokines, IL-2 and IL-4 promote proliferation, maturation, and class-switching of B cells to enhance TDAR.
There is also sufficient evidence to support the hypothesis that CNI-induced decreases in T-cell–derived cytokine production is mediated through suppressed nuclear localization of NFAT, with a resultant decrease in the amount of NFAT/AP-1 complex binding to the promoter regions of T-cell-derived cytokines.
When stimulated with ovalbumin, calcineurin A (CnA)-knockout (KO) mice produce less Interferon (IFN)- γ, IL-2, and IL-4 than wild-type mice. However, primary antibody response in CnA-KO mice is normal in response to trinitrophenol-ovalbumin (Zhang et al. 1996).
The following phenotypes are observed in NFAT-KO mice: moderate hyperproliferation with splenomegaly; moderately enhanced B- and T-cell responses, with bias towards Th2- cell responses; decreased IFN-γ production in response to TCR ligation; reduced proliferative responses by T cells; impaired repopulation of the thymus and lymphoid organs; impaired Th2-cell responses and IL-4 production; grossly impaired T-cell effector functions, with profound defects in cytokine production and cytolytic activity; B-cell hyperactivity; impaired development of CD4 and CD8 single-positive cells, with increased apoptosis of double-positive thymocytes; and mild hyperactivation of peripheral T cells (Macian, 2005).
Therefore, the study of NFAT-KO mice shows that NFAT is involved in a wide range of immune responses, and some of these phenomenon are known to be regulated by calcineurin (CN). Suppression of T-cell-derived cytokines is noted both in CnA-KO and NFAT-KO mice, which indicates that the production of T-cell derived cytokines such as IL-2 and IL-4 is regulated by the CN-NFAT system.
FK506-FKBP12 complex decreased CN phosphatase activity, which inhibits. Because NF-ATp is an essential transcription factor regulating the IL-2 gene, FK506 ultimately blocks the T-cell response by inhibiting IL-2 transcription (Panhans-Gross A et al. 2001). FK506 inhibited IL-2 mRNA expression in anti-CD3/phorbol 12-myristate-13-acetate (PMA)-activated cells (Dumont et al. 1998).
These facts indicate that although NFAT is widely involved in the function of T cells, the effect of CNIs is to suppress production of some classes of T‑cell–derived cytokines through reducing the formation of NFAT/AP-1 complexes induced by inhibition of CN phosphatase activity.

Empirical evidence:
Empirical support of Reduction, NFAT/AP-1 complex formation leading to Suppression, IL-2 and IL-4 production is strong.
Rationale：
- In purified T cell from male C57BL/6J mice, T-5224 (a selective c-Fos/AP-1 inhibitor) inhibits the DNA-binding activity of AP-1 and CD25 (one of IL-2 receptors) up-regulation at 80 μg/mL, and IL-2 production in a dose-dependent manner from 40 to 80 μg/mL (Yoshida et al. 2015).
- In splenic lymphocytes stimulated with concanavalin A for 24 h in C57BL/6 mice, ursolic acid suppressed products of NF-kB, NFAT and AP-1 at 5 μM for 4 h. Secretion of IL-2 and IL-4 was inhibited in lymphocytes stimulated with concanavalin A for 24 h at concentrations of 0.5, 1 and 5 μM of ursolic acid, and lymphocytes and CD4+ T cells stimulated with anti-CD3/anti-CD28 mAb for 24 h at concentration of 5 μM of ursolic acid. In CD4+ T cells stimulated with anti-CD3/anti-CD28 mAb for 24 h, ursolic acid suppressed mRNA level of IL-2 at 5 μM for 4 h. In lymphocytes stimulated with concanavalin A for 24 h, ursolic acid inhibited CD25 expression at 5 μM for 4 h (Checker et al. 2012).
- In NFATp- and NFAT4-deficient mice, cultured splenocytes bound anti-CD3 for 48 h indicates decreased production of Th1 cytokine including IL-2 (Ranger et al. 1998).
It is well established that inhibition of NFAT/AP-1 complex formation at the promoter sites reduces the production of T-cell–derived cytokines including IL-2 and IL-4, which are mainly involved in T-cell–dependent antibody response.
- NFAT/AP-1 complex formation is inhibited by CNI shown by gel shit mobility assay using human T cell line or CD4+ T cells from heathy donners after 2 hours treatment with cyclosporin A (CsA) at 1µM.. Preceding NFAT nuclear localization after T cell activation is suppressed with FK506 at the dose range of 0.01nM (Jarkat T cells) or 10nM (CD4+ T cells) to 1µM (Maguire et al. 2013), and NFAT nuclear localization and NFAT/AP-1 complex formation is shown to be strongly related (Jain et al. 1992, Jain et al. 1993).
- In CD3/PMA-activated human T cells, FK506 suppressed production of IL-2, IL-4, and IFN-γ at the concentrations of 1.2 to 12.5 nM after 22 to 24 hours culture as well as inhibited expression of IL-2, IL-4, and IFN-γ mRNA in a dose-dependent (10 nM) manner after 3 day culture (Dumont et al. 1998).
- Treatment with CsA completely eliminated detectable IL-2 release from 3A9 T cells co-cultured with antigen-bearing Ch27 B cells with an IC25 and IC50 for IL-2 production of 1.19 nM and 1.99 nM. Treatment with other immunosuppressant compounds (dexamethasone, azathioprine, methotrexate, benzo(a)pyrene and urethane) also resulted in decreased IL-2 release from stimulated 3A9 T cells at non-cytotoxic concentrations. Urethane, a weakly immunosuppressive chemical, was least potent in the assay, with an IC25 and IC50 for IL-2 secretion of 4.24 mM and 13.26 mM (D.M. Lehmann. et al. 2018).
- In female B6C3F1 mice, 1,2:5,6-dibenzanthracene exposure reduced production of IL-2 in spleen cell culture supernatants after in vitro stimulation with Concanavalin A or lipopolysaccharide (Donna, C. et al. 2010).
- Treatment with CsA at 50 mg/kg BID via oral gavage or 2C1.1 (a fully human anti-ORAI1 monoclonal antibody) at 25 mg/kg single IV resulted in reduction of IL-2, IL-4, IL-5, and IL-17 cytokine production from PMA/ionomycin stimulation of whole blood in the cynomolgus monkey (Kevin, G. et al. 2014).
- In male CD-1 mice, chronic psychosocial stress (types of social outcome occurred: residents becoming subordinates) reduced IL-2 release in response to keyhole limpet hemocyanine (Alessandro, B. et al. 2003).
Reduced nuclear translocation of NFAT followed by NFAT/AP-1 complex formation and suppression of IL-2/IL-4 productions are shown to occur under similar dose ranges and treatment duration.

Uncertainties and inconsistencies:
CNIs are reported to suppress IL-17 release from Th17 cells and development of Th17 cells from naïve T cells (Tsuda et al, 2012). On the other hand, Yadav reported that Th17 cells increased and Treg cells decreased in number and that the levels of RORC mRNA increased and those of FOXP3 decreased in renal transplanted patients with chronic calcineurin inhibitor toxicity (Yadav, 2015). From these findings, CNIs suppress the functions of Th17 and Treg cells，which enhance Th17 cells to develop chronic CNI toxicity.
FK506 suppresses expression of IL-2 receptor (IL-2R: CD25) and costimulatory molecules CD80 (B7.1)/CD40 in Langerhans cells (Panhans-Gross A et al. 2001).
In human NK cells, FK506 suppresses IL-2 responsive proliferation and cytokine production as well as lowers cytotoxicity directed toward K562 tumor cells (Kim et al. 2010). FK506 suppresses IL-2 production of NKT cell line DN32.D3 induced by stimulus from PMA/calcium -ionophore (van Dieren et al. 2010).
The relationship between these FK506-induced mechanisms and NFAT and contribution of those to TDAR are unclear.
In addition to NFAT/AP-1 complexes, NFAT forms complexes at the site of IL-3 and IL-4 enhancers with avian musculoaponeurotic fibrosarcoma oncogene homolog, early growth response 1, early growth response 4, interferon-regulatory factor 4, octamer-binding transcription factor, and other transcriptional partners to induce transcription of a variety of cytokines (Macian 2005). The production of cytokine induced by these transcriptional partners also suppressed by CNI; however, contribution of these additional transcription factors to TDAR is also unclear.

Known modulating factors:
At present, no evidence is found.

Response-response relationship:
In purified T cells from male C57BL/6J mice, T-5224 (a selective c-Fos/AP-1 inhibitor) inhibits the DNA-binding activity of AP-1 at 80 μg/mL. On the other hand, T-5224 inhibits IL-2 production in a dose-dependent manner from 40, 60 and 80 μg/mL after 48 hours culture. T-5224 also inhibits CD25 (IL-2R) up-regulation at 80 μg/mL (Yoshida et al. 2015).
In splenic lymphocytes stimulated with concanavalin A for 24 h in C57BL/6 mice, ursolic acid suppressed products of NF-kB, NFAT and AP-1 at 5 μM. In lymphocytes stimulated with concanavalin A for 24 h, ursolic acid inhibits secretion of IL-2 and IL-4 at 0.5, 1 and 5 μM. In lymphocytes and CD4+ T cells stimulated with anti-CD3/anti-CD28 mAb for 24 h, ursolic acid also inhibits secretion of IL-2 and IL-4 at 5 μM. In CD4+ T cells stimulated with anti-CD3/anti-CD28 mAb for 24 h, ursolic acid suppressed mRNA level of IL-2 at 5 μM. In lymphocytes stimulated with concanavalin A for 24 h, ursolic acid inhibited CD25 expression at 5 μM (Checker et al. 2012).
These findings showed that T-5244 and ursolic acid treated for 24 hours inhibit NFAT/AP-1 complex formation at a single concentration each and that these compounds suppress IL-2 and IL-4 production with dose dependent manner including the doses for inhibition of NFAT/AP-1 complex formation.
FK506 suppressed proliferation in human T cells induced by anti-CD3 mAb in the presence of adherent autologous peripheral blood mononuclear cells (mean IC50 = 0.06 nM). FK506 suppressed, in a dose-dependent (1.2 to 12.5 nM) manner after 22-24 hours culture, production of IL-2, IL-4, and IFN-γ by human T cells stimulated with anti-CD3 mAb in the presence of PMA, as well as inhibited, also in a dose-dependent (10 nM) manner, expression of IL-2, IL-4, and IFN-γ mRNA in anti-CD3/PMA- activated cells (Dumont et al. 1998). On the other hand, the quantitative data for the decreased formation of NFAT/AP-1 complexes by CNI is insufficient, although the formation was suppressed by FK506 at the concentration within the range needed for suppressed production of IL2/IL-4 by FK506 after 2 hours culture.

Time scale:
Inhibition of NFAT/AP-1 complex is detected by gel mobility shit assay after 2 hours culture with CNI; however, suppression of IL2/IL-4 could be measured after 22-48 hours in vitro culture.

Feedback loops:
At present, no evidence is found.

Taxonomic applicability:
In purified T cell from male C57BL/6J mice, T-5224 (a selective c-Fos/AP-1 inhibitor) inhibits the DNA-binding activity of AP-1, IL-2 production and CD25 (IL-2R) up-regulation (Yoshida et al. 2015).
In splenic lymphocytes and/or CD4+ T cells, ursolic acid suppressed products of NF-kB, NFAT and AP-1, and inhibits secretion of IL-2 and IL-4, mRNA level of IL-2 and CD25 expression (Checker et al. 2012).
NFATp- and NFAT4-deficient mice indicate decreased production of IL-2 (Ranger et al. 1998).
NFAT/AP-1 complex formation in the nucleus was shown using murine and human T cells lines (Jain J et al. 1992). In addition to data on suppression of cytokine production by CNI in rodents, FK506 is reported to inhibit expression of both IL-2 and mRNA in human anti-CD3/PMA-activated cells (Dumont et al. 1998).

References:
- Schreiber, SL., and Crabtree, GR. (1992). The mechanism of action of cyclosporin A and FK506. Immunology Today 13(4): 136-42.
- Jain J., McCaffrey P.G., Valge-Archer V.E., Roa A.(1992). Nuclear factor of activated T cells contains Fos and Jun. Nature 356(6372):801-804.
- Jain J., Miner Z., Rao A. (1993). Analysis of the preexisting and nuclear forms of nuclear factor of activated T cells. Journal of Immunology 151(2): 837-848.
- Macián, F., López-Rodríguez, C. and Rao, A. (2001). Partners in transcription: NFAT and AP-1. Oncogene. 20(19): 2476-89.
- Yoshida, T., Yamashita, K., Watanabe, M., Koshizuka, Y., Kuraya, D., Ogura, M., Asahi, Y., Ono, H., Emoto, S., Mizukami, T., Kobayashi, N., Shibasaki, S., Tomaru, U., Kamachi, H., Matsushita, M., Shiozawa, S., Hirono, S. and Todo, S. (2015). The Impact of c-Fos/Activator Protein-1 Inhibition on Allogeneic Pancreatic Islet Transplantation. Am J Transplant. 15(10): 2565-75.
- Mittelstadt, PR. and Ashwell, JD. (2001). Inhibition of AP-1 by the glucocorticoid-inducible protein GILZ. J Biol Chem. 276(31):29603-10.
- Checker, R., Sandur, SK., Sharma, D., Patwardhan, RS., Jayakumar, S., Kohli, V., Sethi, G., Aggarwal, BB. and Sainis, KB. (2012). Potent Anti-Inflammatory Activity of Ursolic Acid, a Triterpenoid Antioxidant, Is Mediated through Suppression of NF-κB, AP-1 and NF-AT PLoS One. 7(2): e31318.
- Ranger, AM., Oukka, M., Rengarajan, J. and Glimcher, LH. (1998). Inhibitory function of two NFAT family members in lymphoid homeostasis and Th2 development. Immunity. 9(5):627-35.
- Dumont, F.J., Staruch, M.J., Fischer, P., DaSilva, C. and Camacho, R. (1998). Inhibition of T cell activation by pharmacologic disruption of the MEK1/ERK MAP kinase or calcineurin signaling pathways results in differential modulation of cytokine production. Journal of immunology 160 (6): 2579-89.
- Macian, F. (2005) NFAT proteins: key regulators of T-cell development and function. Nat Rev Immunol. 5(6): 472-84.
- Panhans-Gross, A., Novak, N., Kraft, S., and Bieber, T. (2001). Human epidermal Langerhans’ cells are targets for the immunosuppressive macrolide tacrolimus (FK506). Journal of Allergy and Clinical Immunology 107(2): 345-52.
- van Dieren, J.M., Lambers, M.E.H., Kuipers, E.J., Samsom, J.N., van der Woude, C.J. and Nieuwenhuis, E.E.S. (2010). Local immune regulation of mucosal inflammation by tacrolimus. Digestive diseases and sciences 55(9): 2514-19.
- Zhang, BW., Zimmer, G., Chen, J., Ladd, D., Li, E., Alt, FW., Wiederrecht, G., Cryan, J., O'Neill, EA., Seidman, CE., Abbas, AK., Seidman, JG. (1996). T cell responses in calcineurin A alpha-deficient mice. J Exp Med. 183(2): 413-20.
- Alessandro B, Paola S, Alberto E. Paneraic, Tiziana P,Paola Palanzaa and Stefano P(2003). Chronic psychosocial stress-induced down-regulation of immunity depends upon individual factors Journal of Neuroimmunology 141: 58–64
- Donna C. S, Matthew J. S and Kimber L. W Jr. (2010) Systemic immunosuppression following a single pharyngeal aspiration of 1,2:5,6-dibenzanthracene in female B6C3F1 mice, Journal of Immunotoxicology, 7:3, 219-231
- Kevin G, Hossein S, Raju S, Valerie A, Anna K, Ming Z, Fen-Fen L, Hung Q. N, Lei Z, John K. S, Min W and Helen J. M(2015) Inhibition of CRAC with a human anti-ORAI1 monoclonal antibody inhibits T-cell-derived cytokine production but fails to inhibit a T-cell-dependent antibody response in the cynomolgus monkey, Journal of Immunotoxicology, 12:2, 164-173,
- D.M. Lehmann, W.C. Williams.(2018) Development and Utilization of a Unique In Vitro Antigen Presentation Co-culture Model for Detection of Immunomodulating Substances. Toxicol In Vitro.53: 20–28.